Equation: L-ornithine + 2-oxoglutarate = L-glutamate 5-semialdehyde + L-glutamate
Left side:
- L-ornithine [L-ornithinium(1+)]: CHEBI:46911; formula C5H13N2O2, charge 1; SMILES [NH3+]CCC[C@H]([NH3+])C(=O)[O-]
- 2-oxoglutarate [2-oxoglutarate(2−)]: CHEBI:16810; formula C5H4O5, charge -2; SMILES O=C([O-])CCC(=O)C(=O)[O-]
Right side:
- L-glutamate 5-semialdehyde [L-glutamic 5-semialdehyde zwitterion]: CHEBI:58066; formula C5H9NO3, charge 0; SMILES [NH3+][C@@H](CCC=O)C(=O)[O-]
- L-glutamate [L-glutamate(1−)]: CHEBI:29985; formula C5H8NO4, charge -1; SMILES [NH3+][C@@H](CCC(=O)[O-])C(=O)[O-]
Reaction SMILES (left to right): [NH3+]CCC[C@H]([NH3+])C(=O)[O-].O=C([O-])CCC(=O)C(=O)[O-]>>[H]C(=O)CC[C@H]([NH3+])C(=O)[O-].[NH3+][C@@H](CCC(=O)[O-])C(=O)[O-]
Status: approved, chemically balanced.
Specific form of: a 2-oxocarboxylate + L-ornithine = L-glutamate 5-semialdehyde + an L-alpha-amino acid (RHEA:13877)

Enzymes curated in Swiss-Prot (10 proteins, 10 organisms):
- Homo sapiens (Human): OAT (P04181; physiological direction left-to-right and right-to-left; experimental; PMID:1737786, PMID:23076989)
- Plasmodium falciparum (isolate 3D7): OAT (Q6LFH8; physiological direction left-to-right; experimental; PMID:11704268, PMID:20673832)
- Pyrococcus horikoshii (strain ATCC 700860 / DSM 12428 / JCM 9974 / NBRC 100139 / OT-3): PH1423 (O50131; experimental; PMID:35337912)
- Thermococcus kodakarensis (strain ATCC BAA-918 / JCM 12380 / KOD1) (Pyrococcus kodakaraensis (strain KOD1)): TK2101 (Q5JEW1; experimental; PMID:29352105)
- Bos taurus (Bovine): OAT (Q3ZCF5; physiological direction left-to-right and right-to-left; by similarity)
- Mus musculus (Mouse): Oat (P29758; physiological direction left-to-right and right-to-left; by similarity)
- Plasmodium chabaudi chabaudi: OAT (Q4XWV5; physiological direction left-to-right; by similarity)
- Plasmodium falciparum (isolate CDC / Honduras): OAT (Q07805; physiological direction left-to-right; by similarity)
- Plasmodium yoelii yoelii: OAT (Q7RT90; physiological direction left-to-right; by similarity)
- Rattus norvegicus (Rat): Oat (P04182; physiological direction left-to-right and right-to-left; by similarity)

Literature: PMID:26368558, PMID:17604199

Enzyme classification: EC 2.6.1.13, ornithine aminotransferase
Gene Ontology function: GO:0004587 L-ornithine transaminase activity
Cross-references: Reactome R-HSA-70654.6; Reactome R-HSA-70666.6; MetaCyc ORNITHINE-GLU-AMINOTRANSFERASE-RXN; KEGG R00667
Rhea entry RHEA:25160.
